A mathematical model

Component J_stim
  values: IstimStart = 0 ms, IstimEnd = 50000 ms, IstimAmplitude = 0.2 per ms, IstimPeriod = 500 ms, IstimPulseDuration = 1 ms
  J_stim = {IstimAmplitude if time >= IstimStart and time <= IstimEnd and time - IstimStart - floor((time - IstimStart) / IstimPeriod) * IstimPeriod <= IstimPulseDuration; otherwise 0}
Component membrane
  values: Vm = 9.3719e-11
  d(Vm)/dtime = J_in + J_out + J_stim
Component J_in
  values: tau_in = 0.3 ms, V_gate = 0.13
  J_in = h * Vm * (Vm - V_gate) * (1 - Vm) / tau_in
Component J_in_h_gate
  values: h = 0.997976, tau_open = 120 ms, tau_close = 150 ms, V_gate = 0.13, V_s = 0.001
  tau = tau_open * tau_close / (tau_open - h_inf * (tau_close - tau_open))
  h_inf = 0.5 * (1 - tanh((Vm - V_gate) / V_s))
  d(h)/dtime = (h_inf - h) / tau
Component J_out
  values: tau_out = 6 ms
  J_out = (-(1 - h)) * Vm / tau_out

This is A Simplified Ventricular Myocyte Model (CellML model, repository mryzhii/Simplified-pacemaker-cell-models).

Publication: PMID 12909250

This version of this model is known to run in both OpenCell and COR. The units have been checked and they are consistent. A generic stimulus protocol has been added to allow the model to simulate trains of action potentials. Although the model does run, the simulation output is still not quite the same as the original published model. The original model authors have been contacted and we will continue to curate the CellML model.
ABSTRACT: In this paper we introduce and study a model for electrical activity of cardiac membrane which incorporates only an inward and an outward current. This model is useful for three reasons: (1) Its simplicity, comparable to the FitzHugh-Nagumo model, makes it useful in numerical simulations, especially in two or three spatial dimensions where numerical efficiency is so important. (2) It can be understood analytically without recourse to numerical simulations. This allows us to determine rather completely how the parameters in the model affect its behavior which in turn provides insight into the effects of the many parameters in more realistic models. (3) It naturally gives rise to a one-dimensional map which specifies the action potential duration as a function of the previous diastolic interval. For certain parameter values, this map exhibits a new phenomenon--subcritical alternans--that does not occur for the commonly used exponential map.
The original paper reference is cited below:
A two-current model for the dynamics of cardiac membrane, Colleen C. Mitchell, David G. Schaeffer, 2003, Bulletin of Mathematical Biology, 65, (5), 767-793. PubMed ID: 12909250